A compound

[Properties]
* Formula: C22H32O9
* Exact mass: 440.2046
* Mol weight: 440.48

[Reactions]
* this compound + Benzoyl-CoA <=> 10-Deacetylbaccatin III + CoA (R06310, EC 2.3.1.166)

This compound is 10-Deacetyl-2-debenzoylbaccatin III.
KEGG compound C11899

[Cross-references]
* PubChem: 14061
* ChEBI: 32897
* J-GLOBAL: J2.777.713I
